Possible Mus musculus genes, matched automatically to the figure's text: fa, Cpt1a, Mtor

Caption: Cellular metabolism in different states of cell-mediated responses. Naive T cells utilize glucose and generate adenosine triphosphate (ATP) using oxidative phosphorylation (OXPHOS). During the transition from naïve to effector cells, glucose transporter 1 (GLUT1) receptors are increased, followed by elevated glucose uptake. The mammalian target of rapamycin (mTOR) signaling pathway assists in the increased glycolytic and lactate pathway activities to sustain cell proliferation, differentiation, and effector functions. Pyruvate, in the absence of glucose, enters the tricarboxylic acid (TCA) cycle and mediates OXPHOS. These result in increased mitochondrial biogenesis and reactive oxygen species (ROS) levels, which are important for interleukin-2 (IL-2) production. In an exhausted T cell, glucose metabolism is decreased, as shown by the reduction of the GLUT1 receptor, glycolysis, OXPHOS, and ATP production. Excessive mTOR signaling in exhausted T cells results in terminal differentiation of T cells, depolarized mitochondrial membrane, and cell death. Accumulation of a high ROS level leads to oxidative stress and negatively impacts OXPHOS efficiency as well as other metabolisms that depend on ATP. In memory T cells, metabolism is shifted back to OXPHOS and fatty acid oxidation (FAO). IL-15 plays a role in enhancing the mitochondrial biogenesis and the carnitine palmitoyl transferase IA (CPT1A) enzyme to facilitate FAO. The supply of fatty acids (FA) for FAO is acquired from intrinsic lipolysis by lysosomal acid lipase (LAL).
Paper: Immune Checkpoint Molecules and Glucose Metabolism in HIV-Induced T Cell Exhaustion. Yee Teng Chan, et al. Biomedicines. 2022 Nov;10(11):0. PMC9687279, F1
Pathway figure: Immune Checkpoint Molecules and Glucose Metabolism in HIV-Induced T Cell Exhaustion
